UGT2B4: pathway-derived functional interactions
Reactome functional interaction network. Organism: Homo sapiens.

UGT2B4 is acted on by [expression control] PPARA.